# TAF12 (TATA-box binding protein associated factor 12)

Organism: Homo sapiens
Source: CollecTRI2
Regulator class: transcription cofactor
Content: signed links from curated resources and from text mining of abstracts (ExTRI2); counts in brackets are statements of an increase or a decrease

Activated targets (2):
- ATF7 (activating transcription factor 7): ExTRI2, GOA (2 up, 0 down); PMID 17264123, 18950637
- VDR (vitamin D receptor): ExTRI2; PMID 23426901

Repressed targets (1):
- CDH1 (cadherin 1): ExTRI2; PMID 18567809

Targets with no sign in the literature, given a positive sign by the database's default rules (1):
- CYP24A1 (cytochrome P450 family 24 subfamily A member 1): ExTRI2; PMID 23426901
